Gluconeogenesis in Serratia proteamaculans (strain 568)

Class: Carbohydrate biosynthesis

Member: Fructose-1,6-bisphosphatase class 1, gene fbp (Spro_0464), UniProt A8G8Y2, EC 3.1.3.11
  beta-D-fructose 1,6-bisphosphate + H2O = beta-D-fructose 6-phosphate + phosphate [RHEA:11064]
  Cofactors: Mg(2+)
  Location: Cytoplasm
  Evidence for the pathway: by sequence model
Member: Glucose-6-phosphate isomerase, gene pgi (Spro_4477), UniProt A8GKD1, EC 5.3.1.9
  alpha-D-glucose 6-phosphate = beta-D-fructose 6-phosphate [RHEA:11816]
  Location: Cytoplasm
  Function: Catalyzes the reversible isomerization of glucose-6-phosphate to fructose-6-phosphate.
  Evidence for the pathway: by sequence model
Member: Triosephosphate isomerase, gene tpiA (Spro_4805), UniProt A8GLA8, EC 5.3.1.1
  D-glyceraldehyde 3-phosphate = dihydroxyacetone phosphate [RHEA:18585]
  Location: Cytoplasm
  Evidence for the pathway: by sequence model
